A KEGG ortholog group

Pathways:
  Neuroactive ligand-receptor interaction (map04080)

Diseases:
  Deafness, autosomal recessive (H00605)

Functional classification:
  KEGG Orthology (KO) > Brite Hierarchies > Protein families: signaling and cellular processes > G protein-coupled receptors
  G protein-coupled receptors > Metabotropic glutamate receptor family > GABA

Name of this ortholog: gamma-aminobutyric acid type B receptor-like
KEGG ortholog K04617
Symbol: GPR156, GABABL

Genes in model organisms:
  Homo sapiens (human): GPR156
  Mus musculus (house mouse): Gpr156
  Rattus norvegicus (rat): Gpr156
  Danio rerio (zebrafish): gpr156

Cross-references:
  GO: 0004965

References:
  Calver AR et al. Molecular cloning and characterisation of a novel GABAB-related G-protein coupled receptor. Brain Res Mol Brain Res 110:305-17 (2003) doi:10.1016/S0169-328X(02)00662-9
